pantethine
organism not stated, Comparative Toxicogenomics Database, MeSH C005425

Effects on cell and tissue processes:
- pantethine results in decreased membrane lipid catabolic process, in Heart (PMID 1893178)
